MNXR144389: indole-3-acetate beta-glucosyltransferase

Reaction: UDP + Indole butanoyl-beta-1-D-glucose = UDP-alpha-D-glucose + (indol-3-yl)butanoate
Not balanced or not checked.
Compounds:
- UDP (MNXM1102128; chebi:58223), C9H11N2O12P2, charge -3, SMILES O=C1C=CN([C@@H]2O[C@H](COP(=O)([O-])OP(=O)([O-])[O-])[C@@H](O)[C@H]2O)C(=O)N1
- Indole butanoyl-beta-1-D-glucose (MNXM167988; sabiorkM:28408)
- UDP-alpha-D-glucose (MNXM1364019; chebi:58885), C15H22N2O17P2, charge -2, SMILES O=C1C=CN([C@@H]2O[C@H](COP(=O)([O-])OP(=O)([O-])O[C@H]3O[C@H](CO)[C@@H](O)[C@H](O)[C@H]3O)[C@@H](O)[C@H]2O)C(=O)N1
- (indol-3-yl)butanoate (MNXM18664; chebi:143274), C12H12NO2, charge -1, SMILES O=C([O-])CCCC1=CNC2=C1C=CC=C2
EC numbers: 2.4.1.121 (indole-3-acetate beta-glucosyltransferase)

The same reaction in each source database:
- SABIO-RK 13131: UDPglucose + Indolebutyric acid = UDP + Indole butanoyl-beta-1-D-glucose
